ACSL1 (Homo sapiens): relations recorded in Recon X (part 1 of 2)
These relations were computed from reaction records, so a cited paper may support only one of the underlying steps.

ACSL1 catalyses a step that follows the step catalysed by AACS [PMID 1531127, 10843999, 12623130, 15292367]; AANAT [PMID 1531127, 8661026, 10548543, 10722724, 13084583, 15292367 and 2 more]; ACAA1 [PMID 7649996, 7775433, 7923814, 8584017, 9568246, 9784915 and 12 more]; ACAA2 [PMID 7649996, 7775433, 7923814, 8584017, 9469587, 9568246 and 11 more]; ACADL [PMID 1047780, 8973539, 9784915, 10407780, 10479480, 10675551 and 3 more]; ACADM [PMID 1047780, 8973539, 9784915, 10479480, 11135616]; ACADSB [PMID 1047780, 8973539, 9784915, 10479480, 11135616]; ACAT1 [PMID 676035, 8584017, 9784915, 10479480, 10548543, 10675551 and 2 more]; ACAT2 [PMID 1531127, 7911016, 8584017, 9380443, 9784915, 10479480 and 10 more]; ACOT12 [PMID 238571, 1531127, 2901103, 6109001, 10548543, 10843999 and 19 more]; ACOT2 [PMID 9153233, 9784915, 10092594, 10479480, 10548543, 10578051 and 11 more]; ACOT4 [PMID 9153233, 9784915, 10092594, 10479480, 10548543, 10578051 and 13 more]; ACOT6 [PMID 1531127, 9153233, 10092594, 10578051, 10817395, 10944470 and 6 more]; ACOT7 [PMID 9153233, 9784915, 10092594, 10479480, 10548543, 10578051 and 23 more]; ACOT8 [PMID 1121274, 3746130, 6378901, 9153233, 9784915, 10092594 and 17 more]; ACOX1 [PMID 1047780, 8973539, 9784915, 10407780, 10479480, 10675551 and 3 more]; ACOX3 [PMID 1047780, 8973539, 9784915, 10407780, 10479480, 10675551 and 3 more]; ACP2 [PMID 1531127, 3741411, 6884990, 10884298, 12239217, 12543708 and 2 more]; ACP3 [PMID 1531127, 3741411, 6884990, 10884298, 12239217, 12543708 and 2 more]; ACP5 [PMID 1531127, 3741411, 6884990, 10884298, 12239217, 12543708 and 2 more]; ACP6 [PMID 1531127, 3741411, 6884990, 10884298, 12239217, 12543708 and 2 more]; ACSBG2 [PMID 15292367, 16868315, 17762044]; ACSL3 [PMID 1531127, 9784915, 10479480, 10675551, 11060359, 11356164 and 2 more]; ACSL4 [PMID 1531127, 9784915, 10479480, 10675551, 11060359, 11356164 and 2 more]; ACSL5 [PMID 1531127, 9784915, 10479480, 10675551, 11060359, 11356164 and 3 more].
ACSL1 catalyses a step that follows the step catalysed by ACSM1 [PMID 3297476, 9784915, 10479480, 10675551, 11470804, 11707336]; ACSS1 [PMID 4326157, 9784915, 10479480, 10675551, 11150295, 11707336]; ACSS2 [PMID 10843999, 12623130, 15292367]; ADH1A [PMID 9784915, 10479480, 10675551, 11707336]; ADH1B [PMID 9784915, 10479480, 10675551, 11707336]; ADH1C [PMID 9784915, 10479480, 10675551, 11707336]; ADH4 [PMID 9784915, 10479480, 10675551, 11707336]; ADH5 [PMID 9784915, 10479480, 10675551, 11707336]; ADH6 [PMID 9784915, 10479480, 10675551, 11707336]; ADH7 [PMID 9784915, 10479480, 10675551, 11707336]; ADK [PMID 15292367]; ADSL [PMID 1302001, 2004782, 15292367]; AGPAT1 [PMID 838734, 1531127, 9212163, 9461603, 10548543, 15292367 and 11 more]; AGPAT2 [PMID 1531127, 9212163, 9461603, 10548543, 15292367, 15367102 and 10 more]; AGPAT4 [PMID 1531127, 9212163, 9461603, 10548543, 15292367, 15367102 and 10 more]; AGPAT5 [PMID 1531127, 9212163, 9461603, 10548543, 15292367, 15367102 and 11 more]; AK1 [PMID 15292367]; AK2 [PMID 195572, 8843353, 9434148, 9784915, 10479480, 10675551 and 2 more]; AK3 [PMID 9784915, 10479480, 10675551, 11485571, 11707336]; AK5 [PMID 9434148, 15292367]; AK7 [PMID 15292367]; ALAS1 [PMID 2095458, 2263504, 9784915, 10479480, 10548543, 10675551 and 1 more]; ALAS2 [PMID 2095458, 2263504, 9784915, 10479480, 10548543, 10675551 and 1 more]; ALDH1A3 [PMID 1531127, 6884990, 11579996, 11946484, 12810727, 15292367]; ALDH1B1 [PMID 9784915, 9799565, 9862787, 11368003].
ACSL1 catalyses a step that follows the step catalysed by ALDH2 [PMID 9784915, 9799565, 9862787, 11368003]; ALDH3A1 [PMID 1531127, 6884990, 9784915, 9799565, 9862787, 11368003 and 4 more]; ALDH3A2 [PMID 8528251, 9133646, 9784915, 9799565, 9829906, 9862787 and 8 more]; ALDH3B1 [PMID 1531127, 6884990, 10548543, 11579996, 11946484, 12810727 and 6 more]; ALDH3B2 [PMID 1531127, 6884990, 11579996, 11946484, 12810727, 15292367]; ALDH7A1 [PMID 9784915, 9799565, 9862787, 11368003]; ALDOB [PMID 1735445, 1988962, 2355017, 6361812, 7892212, 9784915 and 5 more]; ALDOC [PMID 1735445, 1988962, 2355017, 6361812, 7892212, 9784915 and 5 more]; ALPG [PMID 1531127, 3741411, 6884990, 10884298, 12239217, 12543708 and 2 more]; ALPI [PMID 1531127, 3741411, 6884990, 10884298, 12239217, 12543708 and 2 more]; ALPL [PMID 1531127, 3741411, 6884990, 10884298, 12239217, 12543708 and 2 more]; ALPP [PMID 1531127, 3741411, 6884990, 10884298, 12239217, 12543708 and 2 more]; AMACR [PMID 11060344, 11060359, 11356164]; AOX1 [PMID 131802, 1810251, 7061426, 7150652, 8717435, 16906315]; APRT [PMID 14674717, 15196008, 15292367]; ASNS [PMID 2564390, 2886907, 15292367]; BAAT [PMID 1531127, 2037576, 8034703, 9153233, 9784915, 10092594 and 21 more]; BCKDHB [PMID 2699399, 9665099, 9784915, 10479480, 10675551, 11707336]; BPNT1 [PMID 10224133, 15292367]; CFAP410 [PMID 1735445, 1988962, 2355017, 6361812, 7892212, 9784915 and 1 more]; CHAT [PMID 1339386, 1531127, 10548543, 10861222, 15292367, 17379924 and 1 more]; COASY [PMID 1531127, 10548543, 11923312, 11994049, 14514684, 15292367 and 2 more]; CPT1A [PMID 44, 1531127, 1988962, 3955080, 7551818, 7977144 and 43 more]; CPT1B [PMID 44, 1531127, 1988962, 3955080, 7551818, 7977144 and 42 more]; CPT1C [PMID 44, 1531127, 1988962, 3955080, 7551818, 7977144 and 33 more].
ACSL1 catalyses a step that follows the step catalysed by CPT2 [PMID 44, 1528846, 1531127, 1988962, 3955080, 7551818 and 38 more]; CRAT [PMID 3759988, 7654220, 7829107, 9784915, 10479480, 10548543 and 7 more]; CROT [PMID 2005, 7829107, 9784915, 10479480, 10486279, 10548543 and 7 more]; CS [PMID 9784915, 9933076, 10479480, 10675551, 11707336, 16006620]; CYP1A2 [PMID 9694844, 9784915]; CYP1B1 [PMID 9694844, 9784915]; CYP2A13 [PMID 9694844, 9784915]; CYP2A6 [PMID 9694844, 9784915]; CYP2B6 [PMID 9694844, 9784915]; CYP2C18 [PMID 9694844, 9784915]; CYP2C9 [PMID 9694844, 9784915]; CYP2D6 [PMID 9694844, 9784915]; CYP2E1 [PMID 9694844, 9784915]; CYP2F1 [PMID 9694844, 9784915]; CYP2J2 [PMID 9694844, 9784915]; CYP2S1 [PMID 9694844, 9784915]; CYP3A4 [PMID 9694844, 9784915]; CYP3A43 [PMID 9694844, 9784915]; CYP3A7 [PMID 9694844, 9784915]; CYP4B1 [PMID 9694844, 9784915]; CYP4F11 [PMID 9694844, 9784915]; CYP4F12 [PMID 9694844, 9784915]; CYP4F8 [PMID 9694844, 9784915]; CYP4X1 [PMID 9694844, 9784915]; CYP4Z1 [PMID 9694844, 9784915].
ACSL1 catalyses a step that follows the step catalysed by DGAT1 [PMID 1531127, 9756920, 10548543, 11481335, 11672446, 14521909 and 4 more]; DGAT2 [PMID 1531127, 9756920, 10548543, 11481335, 11672446, 14521909 and 4 more]; DHRS4 [PMID 8244977, 8847485, 9784915, 9862787]; ECHS1 [PMID 8188708, 9784915, 10479480, 10675551, 11580916, 11707336]; ELOVL1 [PMID 7061494, 8609415, 9732298, 9784915, 10479480, 10548543 and 14 more]; ELOVL4 [PMID 1531127, 10548543, 11138005, 15189125, 15292367, 16036915 and 4 more]; ENPP1 [PMID 1121274, 1315502, 1531127, 1679347, 3194209, 3741411 and 12 more]; ENTPD1 [PMID 7592562, 9784915, 10479480, 10675551, 11707336, 11923312 and 3 more]; ENTPD3 [PMID 7592562, 9784915, 10479480, 10675551, 11707336, 11923312 and 3 more]; ENTPD8 [PMID 7592562, 9784915, 10479480, 10675551, 11707336, 11923312 and 3 more]; FADS1 [PMID 15292367]; FADS2 [PMID 15292367]; FAM227B [PMID 448355, 487087, 15292367]; FASN [PMID 1531127, 2669958, 7567999, 9759482, 9784915, 10479480 and 13 more]; GALK1 [PMID 448355, 487087, 15292367]; GANC [PMID 7018580, 7061426, 7150652, 8717435, 12370436, 16906315]; GBA1 [PMID 7061426, 7150652, 8717435, 15982918, 16906315]; GCAT [PMID 2263504, 9784915, 10479480, 10548543, 10675551, 10712613 and 1 more]; GLYAT [PMID 657530, 3707752, 9784915, 10079066, 10479480, 10548543 and 4 more]; GMPS [PMID 4073493, 9784915, 10479480, 10675551, 11707336, 15292367]; GNPAT [PMID 1531127, 8186247, 9459311, 9536089, 9784915, 10479480 and 9 more]; GNPNAT1 [PMID 1531127, 10548543, 15292367, 17379924, 17681178, 18675810]; GPAT4 [PMID 1531127, 9212163, 9461603, 10548543, 15292367, 15367102 and 12 more]; GPD2 [PMID 1531127, 1924964, 2009071, 2884217, 7341659, 10843999 and 1 more]; HADHB [PMID 7649996, 7775433, 7923814, 8584017, 9469587, 9568246 and 11 more].
ACSL1 catalyses a step that follows the step catalysed by HIBCH [PMID 1531127, 8824301, 10548543, 13457352, 15292367]; HLCS [PMID 9784915, 10479480, 10675551, 11707336, 15292367]; HMGCR [PMID 1531127, 1967820, 2991281, 6833883, 9784915, 10479480 and 7 more]; HMGCS1 [PMID 1358203, 1531127, 7913309, 10548543, 15292367, 17379924 and 1 more]; HMGCS2 [PMID 1358203, 1531127, 7893153, 9784915, 10479480, 10548543 and 3 more]; IDH1 [PMID 1531127, 1735445, 1988962, 2355017, 6361812, 7892212 and 7 more]; IDH2 [PMID 1531127, 1735445, 1988962, 2355017, 6361812, 7892212 and 7 more]; ITPA [PMID 1735445, 1988962, 2355017, 6361812, 7892212, 9784915 and 5 more]; LEFTY1 [PMID 438652, 1531127, 6173037, 10749848, 10884298, 15026425 and 1 more]; MARK1 [PMID 1735445, 1988962, 2355017, 6361812, 7892212, 9784915 and 1 more]; MCAT [PMID 9784915, 10479480, 10675551, 11707336, 12882974]; MCCC1 [PMID 7059658, 9784915, 10479480, 10675551, 11707336]; MCCC2 [PMID 7059658, 9784915, 10479480, 10675551, 11707336]; MOGAT1 [PMID 1531127, 10548543, 12618427, 12824082, 14970677, 15292367 and 3 more]; MOGAT2 [PMID 1531127, 10548543, 12618427, 12824082, 14970677, 15292367 and 3 more]; MYO5B [PMID 8584017, 9784915, 10479480]; NADSYN1 [PMID 15292367]; NAGS [PMID 7126172, 8898873, 9784915, 10479480, 10548543, 10675551 and 3 more]; NME1 [PMID 1735445, 1988962, 2355017, 6361812, 7061426, 7150652 and 5 more]; NME1-NME2 [PMID 1735445, 1988962, 2355017, 6361812, 7892212, 9784915 and 1 more]; NME2 [PMID 1735445, 1988962, 2355017, 6361812, 7061426, 7150652 and 5 more]; NME3 [PMID 1735445, 1988962, 2355017, 6361812, 7061426, 7150652 and 5 more]; NME4 [PMID 1735445, 1988962, 2355017, 6361812, 7892212, 9784915 and 1 more]; NME5 [PMID 1735445, 1988962, 2355017, 6361812, 7892212, 9784915 and 1 more]; NME6 [PMID 1735445, 1988962, 2355017, 6361812, 7061426, 7150652 and 5 more].
ACSL1 catalyses a step that follows the step catalysed by NME7 [PMID 1735445, 1988962, 2355017, 6361812, 7892212, 9784915 and 1 more]; NUDT12 [PMID 1531127, 3741411, 6884990, 10884298, 12239217, 12543708 and 2 more]; NUDT2 [PMID 7767787, 9479504, 15292367]; NUDT5 [PMID 10567213, 10722730, 12717453, 15292367]; OLAH [PMID 1531127, 9159116]; OXSM [PMID 9759482, 9784915, 10479480, 10675551, 11060359, 11356164 and 4 more]; PANK1 [PMID 1121274, 1679347, 3194209, 6378901, 8241273, 9784915 and 3 more]; PANK2 [PMID 1121274, 1679347, 3194209, 6378901, 8241273, 9784915 and 3 more]; PANK3 [PMID 1121274, 1679347, 3194209, 6378901, 8241273, 9784915 and 3 more]; PANK4 [PMID 1121274, 1679347, 3194209, 6378901, 8241273, 9784915 and 3 more]; PDE10A [PMID 8884271, 9210593, 9419816, 10725373, 10872825, 10906126 and 14 more]; PDE11A [PMID 8884271, 9210593, 9419816, 10725373, 10872825, 10906126 and 14 more]; PDE1B [PMID 8884271, 9210593, 9419816, 10725373, 10872825, 10906126 and 14 more]; PDE1C [PMID 8884271, 9210593, 9419816, 10725373, 10872825, 10906126 and 14 more]; PDE3A [PMID 8884271, 9210593, 9419816, 10725373, 10872825, 10906126 and 14 more]; PDE4A [PMID 8884271, 9210593, 9419816, 10725373, 10872825, 10906126 and 14 more]; PDE4B [PMID 8884271, 9210593, 9419816, 10725373, 10872825, 10906126 and 14 more]; PDE4D [PMID 8884271, 9210593, 9419816, 10725373, 10872825, 10906126 and 14 more]; PDE7B [PMID 8884271, 9210593, 9419816, 10725373, 10872825, 10906126 and 14 more]; PDE8B [PMID 8884271, 9210593, 9419816, 10725373, 10872825, 10906126 and 14 more]; PFKL [PMID 1735445, 1988962, 2355017, 6361812, 7892212, 9784915 and 1 more]; PFKM [PMID 1735445, 1988962, 2355017, 6361812, 7892212, 9784915 and 1 more]; PFKP [PMID 1735445, 1988962, 2355017, 6361812, 7892212, 9784915 and 1 more]; PGGHG [PMID 7061426, 7150652, 8717435, 16906315]; PIGW [PMID 1531127, 10548543, 14517336, 15292367, 17379924, 17681178].
ACSL1 catalyses a step that follows the step catalysed by PKLR [PMID 1735445, 1988962, 2355017, 6361812, 7892212, 9784915 and 1 more]; PKM [PMID 1735445, 1988962, 2355017, 6361812, 7892212, 9784915 and 1 more]; PPCDC [PMID 438652, 6173037, 9784915, 10479480, 10749848, 10884298 and 1 more]; PPCS [PMID 15292367]; PRPS1 [PMID 15292367]; PRPS2 [PMID 15292367]; PYCR1 [PMID 438652, 1531127, 6173037, 10749848, 10884298, 15026425 and 1 more]; PYCR2 [PMID 438652, 1531127, 6173037, 10749848, 10884298, 15026425 and 1 more]; PYCR3 [PMID 438652, 1531127, 6173037, 10749848, 10884298, 15026425 and 1 more]; PYGB [PMID 3346228, 7061426, 7150652, 8717435, 16906315]; PYGL [PMID 3346228, 7061426, 7150652, 8717435, 16906315]; PYGM [PMID 3346228, 7061426, 7150652, 8717435, 16906315]; RPL14 [PMID 10479480, 15292367]; SAT1 [PMID 1531127, 1985966, 7873553, 8360194, 10548543, 12803540 and 4 more]; SAT2 [PMID 1531127, 10548543, 12803540, 15292367]; SCD [PMID 8076640, 9620315, 9784915, 10479480, 10675551, 11707336 and 2 more]; SCD5 [PMID 8076640, 9620315, 9784915, 10479480, 10675551, 11707336]; SCP2 [PMID 9784915, 10479480, 10675551, 10706581, 11060359, 11356164 and 1 more]; SDS [PMID 34392, 6151837, 7696329, 9784915, 10479480, 10675551 and 4 more]; SEPHS1 [PMID 6461656, 8811175, 15292367]; SLC25A16 [PMID 1531127, 9784915, 10479480, 10675551, 11707336, 14598172 and 1 more]; SLC27A2 [PMID 1531127, 9784915, 10198260, 10479480, 10675551, 11060359 and 10 more]; SLC27A3 [PMID 1531127, 9878842, 12856180, 15292367, 15522816, 16357361 and 3 more]; SLC27A4 [PMID 9, 2009, 1531127, 9878842, 10518211, 12856180 and 7 more]; SLC27A5 [PMID 6639941, 9784915, 10479480, 12856180, 15292367, 15522816 and 4 more].
ACSL1 catalyses a step that follows the step catalysed by SLC27A6 [PMID 15292367, 16357361, 16868315, 17495600, 17901542]; SLC2A1 [PMID 1701966, 2182619, 2656669, 3103217, 3170580, 3399500 and 28 more]; SLC2A10 [PMID 1701966, 2182619, 2656669, 3103217, 3170580, 3399500 and 27 more]; SLC2A11 [PMID 1701966, 2182619, 2656669, 3103217, 3170580, 3399500 and 27 more]; SLC2A12 [PMID 1701966, 2182619, 2656669, 3103217, 3170580, 3399500 and 27 more]; SLC2A14 [PMID 1701966, 2182619, 2656669, 3103217, 3170580, 3399500 and 27 more]; SLC2A2 [PMID 1701966, 2182619, 2656669, 3103217, 3170580, 3399500 and 27 more]; SLC2A3 [PMID 1701966, 2182619, 2656669, 3103217, 3170580, 3399500 and 27 more]; SLC2A4 [PMID 1701966, 2182619, 2656669, 3103217, 3170580, 3399500 and 27 more]; SLC2A6 [PMID 1701966, 2182619, 2656669, 3103217, 3170580, 3399500 and 27 more]; SLC2A7 [PMID 1701966, 2182619, 2656669, 3103217, 3170580, 3399500 and 27 more]; SLC2A8 [PMID 1701966, 2182619, 2656669, 3103217, 3170580, 3399500 and 27 more]; SLC2A9 [PMID 1701966, 2182619, 2656669, 3103217, 3170580, 3399500 and 27 more]; SLC33A1 [PMID 1531127, 15292367]; SLC5A1 [PMID 2490366, 7061426, 7150652, 8063771, 8717435, 11024018 and 5 more]; SLC5A10 [PMID 1372904, 1415574, 7061426, 7150652, 7537337, 7789985 and 7 more]; SLC5A12 [PMID 1372904, 1415574, 7061426, 7150652, 7537337, 7789985 and 7 more]; SLC5A2 [PMID 1372904, 1415574, 7061426, 7150652, 7537337, 7789985 and 7 more]; SLC5A3 [PMID 1372904, 1415574, 7061426, 7150652, 7537337, 7789985 and 7 more]; SLC5A9 [PMID 1372904, 1415574, 7061426, 7150652, 7537337, 7789985 and 7 more]; SOAT1 [PMID 1531127, 8049197, 8407899, 9020103, 9756920, 9784915 and 11 more]; SOAT2 [PMID 1531127, 8049197, 8407899, 9756920, 10438503, 10548543 and 6 more]; SPR [PMID 1735445, 1988962, 2355017, 6361812, 7892212, 9784915 and 3 more]; SPTLC1 [PMID 1531127, 9363775, 10548543, 10722674, 15292367, 17023427 and 12 more]; SPTLC2 [PMID 1531127, 9363775, 10548543, 10722674, 15292367, 17023427 and 12 more].
ACSL1 catalyses a step that follows the step catalysed by SUCLA2 [PMID 9765291, 9784915, 10479480, 10675551, 11707336, 13783048]; SUCLG1 [PMID 9765291, 9784915, 10479480, 10675551, 11707336, 13783048]; SUCLG2 [PMID 9765291, 9784915, 10479480, 10675551, 11707336, 13783048]; TUBA8 [PMID 8188708, 9784915, 10479480, 10675551, 11580916, 11707336].
ACSL1 catalyses a step that precedes the step catalysed by AACS [PMID 1531127, 10843999, 12623130, 15292367]; ABCD1 [PMID 1531127, 15292367, 17039367, 18854420]; ABCD2 [PMID 15292367, 17039367, 18854420]; ACAA1 [PMID 1679347, 3821403, 7487879, 7649996, 7775433, 7876265 and 31 more]; ACAA2 [PMID 7649996, 7775433, 7923814, 8584017, 9469587, 9568246 and 13 more]; ACADL [PMID 1047780, 8973539, 9784915, 10407780, 10479480, 10675551 and 3 more]; ACADM [PMID 1047780, 2565344, 3035565, 8973539, 9784915, 9819701 and 6 more]; ACADS [PMID 2565344, 3035565, 9784915, 10479480, 10675551, 11707336 and 2 more]; ACADSB [PMID 1047780, 8973539, 9784915, 10479480, 11135616]; ACADVL [PMID 9510849, 9784915, 10479480, 10675551, 11707336, 20195903 and 1 more]; ACAT1 [PMID 676035, 8584017, 9784915, 10479480, 10675551, 11707336]; ACAT2 [PMID 8584017, 9784915, 10479480, 15292367]; ACLY [PMID 2295639, 15292367]; ACOT12 [PMID 238571, 2901103, 10843999, 14086739, 15292367]; ACOT2 [PMID 9153233, 9784915, 10092594, 10479480, 10578051, 10675551 and 8 more]; ACOT4 [PMID 9153233, 9784915, 10092594, 10479480, 10578051, 10675551 and 10 more]; ACOT6 [PMID 9153233, 10092594, 10578051, 10817395, 10944470, 11013297 and 5 more]; ACOT7 [PMID 9153233, 9784915, 10092594, 10479480, 10578051, 10675551 and 8 more]; ACOT8 [PMID 1121274, 3746130, 6378901, 9153233, 9784915, 10092594 and 14 more]; ACOX1 [PMID 1047780, 3821403, 7649996, 7876265, 8973539, 9271077 and 23 more]; ACOX2 [PMID 7649996, 9271077, 9784915, 9862787, 11060359, 11356164 and 2 more]; ACOX3 [PMID 1047780, 1679347, 7487879, 7649996, 8188243, 8973539 and 16 more]; ACP2 [PMID 3741411, 6884990, 10884298, 12239217, 12543708, 15026425 and 1 more]; ACP3 [PMID 3741411, 6884990, 10884298, 12239217, 12543708, 15026425 and 1 more]; ACP5 [PMID 3741411, 6884990, 10884298, 12239217, 12543708, 15026425 and 1 more].